Thra (thyroid hormone receptor alpha)
Rattus norvegicus, PhosphoSitePlus regulatory sites

Protein type: DNA-binding; Nuclear receptor; Transcription factor
UniProt: P63059-2

Modified sites with a known effect (2):
- K283 sumoylation: LSGEMAVkREQLKNG | domain Hormone_recep | process: transcription, altered | PMID 22930759
- K389 sumoylation: ASRFLHMkVECPTEL | domain Hormone_recep | process: transcription, altered | PMID 22930759
